MNXR169600: reaction in the MetaNetX namespace

Reaction: a monoacyl-sn-glycero-3-phosphocholine (MNXM151802) + H2O (WATER) = phosphocholine (MNXM229) + a monoacylglycerol (MNXM733608)
Not balanced or not checked.

The same reaction in each source database:
- Rhea 51012: a monoacyl-sn-glycero-3-phosphocholine + H2O = a monoacylglycerol + phosphocholine + H(+)
